hsa-miR-1244
Homo sapiens, miRTarBase

Content: experimentally tested microRNA to target interactions; genes are those of the organism named

Weak evidence from HITS-CLIP, PMID 23313552 (5):
WFDC6 CNEP1R1 KPNA3 YTHDF1 DNAL1

Weak evidence from HITS-CLIP, PMID 23824327 (6):
CDH2, ITM2A, NKX2-1, PHAX, SLC25A45, TMEM35A

Weak evidence from PAR-CLIP, PMID 20371350 (4):
ATF7IP HSP90AA1 LZIC NUFIP2

Weak evidence from PAR-CLIP, PMID 21572407 (13):
CDK17 TRIM59 CBY1 CEP55 ZFP37 TRIM33 RAB10 ABHD2 CSNK1A1 TRIM4 TRIM2 HSBP1 TMEM161B

Weak evidence from PAR-CLIP, PMID 22012620 (3):
- CRIPTO3 (cripto, EGF-CFC family member 3)
- DCAF16 (DDB1 and CUL4 associated factor 16)
- GALNT3 (polypeptide N-acetylgalactosaminyltransferase 3)

Weak evidence from PAR-CLIP, PMID 22100165 (2):
- AVPR1A (arginine vasopressin receptor 1A)
- ZC3HAV1L (ZC3HAV1 like)

Weak evidence from PAR-CLIP, PMID 22291592 (2):
- AKR1B10 (aldo-keto reductase family 1 member B10)
- JRKL (JRK like)

Weak evidence from PAR-CLIP, PMID 23446348 (9):
- UQCRB (ubiquinol-cytochrome c reductase binding protein)
- DCK (deoxycytidine kinase)
- NUP155 (nucleoporin 155)
- PMAIP1 (phorbol-12-myristate-13-acetate-induced protein 1)
- HMGA2 (high mobility group AT-hook 2)
- SLC4A1 (solute carrier family 4 member 1 (Diego blood group))
- RDX (radixin)
- SAT1 (spermidine/spermine N1-acetyltransferase 1)
- MARVELD2 (MARVEL domain containing 2)

Weak evidence from PAR-CLIP, PMID 23592263 (10):
TMED5, SLC28A1, EFHD2, SUMO2, SNRNP27, NACC1, LIN54, CSRP2, MAPK1, TAOK1

Weak evidence from PAR-CLIP, PMID 24398324 (3):
ACER2 CNOT6 SMAD7

Weak evidence from PAR-CLIP, PMID 27292025 (2):
MCCC2 ALDOA
